EC 1.14.14.181: sulfoquinovose monooxygenase (BRENDA)
MetaCyc pathways: sulfoquinovose degradation IV

Snow, A.J.D.; Sharma, M.; Lingford, J.P.; Zhang, Y.; Mui, J.W.; Epa, R.; Goddard-Borger, E.D.; Williams, S.J.; Davies, G.J. The sulfoquinovosyl glycerol binding protein SmoF binds and accommodates plant sulfolipids (2022), Curr. Res. Struct. Biol., 4, 51-58 .
Organisms: Novosphingobium aromaticivorans, Novosphingobium aromaticivorans DSM 12444
Natural substrates and products: 6-sulfo-D-quinovose + FMNH2 + O2 -> 6-dehydro-D-glucose + FMN + sulfite + H2O [Novosphingobium aromaticivorans, Novosphingobium aromaticivorans DSM 12444]
Cofactors: FMN [Novosphingobium aromaticivorans]; FMNH2 [Novosphingobium aromaticivorans]
Function: physiological function (in Novosphingobium aromaticivorans, sulfoquinovose degradation involves oxygenolytic C-S cleavage by flavin-dependent alkanesulfonate monooxygenase SquD that catalyzes sulfoquinovose cleavage into sulfite and 6-dehydro-D-glucose. SquF is an NAD(P)-dependent D-glucose 6-dehydrogenase) [Novosphingobium aromaticivorans]
Names used: squD [Novosphingobium aromaticivorans]

Sharma, M.; Lingford, J.P.; Petricevic, M.; Snow, A.J.D.; Zhang, Y.; Jaerva, M.A.; Mui, J.W.; Scott, N.E.; Saunders, E.C.; Mao, R.; Epa, R.; da Silva, B.M.; Pires, D.E.V.; Ascher, D.B.; McConville, M.J.; Davies, G.J.; Williams, S.J.; Goddard-Borger, E.D. Oxidative desulfurization pathway for complete catabolism of sulfoquinovose by bacteria (2022), Proc. Natl. Acad. Sci. USA, 119, e2116022119 .
Organisms: Agrobacterium fabrum, Agrobacterium fabrum C58, Rhizobium oryzae
Protein: smoC (A9CEY7) [Agrobacterium fabrum, Agrobacterium fabrum C58]; A0A1X7D696 [Rhizobium oryzae]
Natural substrates and products: 6-sulfo-D-quinovose + FMNH2 + O2 -> 6-dehydro-D-glucose + FMN + sulfite + H2O [Agrobacterium fabrum, Rhizobium oryzae, Agrobacterium fabrum C58]; enzyme is highly specific for 6-sulfo-D-quinovose. 6-Sulfo-D-quinovose binds SmoC with Kd of 3 microM. No activity with other sulfonates tested [Agrobacterium fabrum, Agrobacterium fabrum C58]
Cofactors: FMN (FMN binding site is a deep hydrophobic pocket that accommodates the isoalloxazine ring system and extends out to the protein-solvent interface, which is gated by conserved phosphate-binding residues Tyr136 and Ser189) [Rhizobium oryzae]
Function: evolution (the sulfoquinovose monooxygenase pathway is distributed across Alpha- and Betaproteobacteria and is especially prevalent within the Rhizobiales order) [Agrobacterium fabrum]; physiological function (enzyme is part of a pathway for sulfoquinovose degradation. Sulfoquinovose is acted on by flavin mononucleotide-dependent sulfoquinovose monooxygenase, in concert with an NADH-dependent flavin reductase, to release sulfite and 6-oxo-glucose) [Agrobacterium fabrum]
Subunits: dimer (crystallization data) [Agrobacterium fabrum, Rhizobium oryzae]
Crystal structure: to 1.9 A resolution. Enzyme consists of a core (alpha/beta)8 triose-phosphate isomerase barrel with three additional insertion regions [Rhizobium oryzae]; to 3.4 A resolution [Agrobacterium fabrum]
Names used: SAMN02982989_5106 [Rhizobium oryzae]; smoC [Agrobacterium fabrum, Rhizobium oryzae]